Muscarinic acetylcholine receptor M2 (CHRM2, UniProt P08172)

Organism: Homo sapiens

Function
The muscarinic acetylcholine receptor mediates various cellular responses, including inhibition of adenylate cyclase, breakdown of phosphoinositides and modulation of potassium channels through the action of G proteins. Primary transducing effect is adenylate cyclase inhibition